EC 1.3.99.4: 3-oxosteroid 1-dehydrogenase

Class: Oxidoreductases (EC 1.-.-.-) > Acting on the CH-CH group of donors (EC 1.3.-.-) > With other acceptors (EC 1.3.99.-)
Reaction catalysed:
- a 3-oxosteroid + A = a 3-oxo-Delta(1)-steroid + AH2
Rhea reactions: a 3-oxosteroid + A = a 3-oxo-Delta(1)-steroid + AH2 (RHEA:13329); 5alpha-androstan-3,17-dione + A = 5alpha-androst-1-ene-3,17-dione + AH2 (RHEA:51052); androst-4-ene-3,17-dione + A = androsta-1,4-diene-3,17-dione + AH2 (RHEA:51056)
Cofactors recorded on its proteins: FAD (5)
Pathways recorded on its proteins:
- Lipid metabolism; steroid degradation (2)

Swiss-Prot proteins (5 in 5 organisms):
- Comamonas testosteroni (Pseudomonas testosteroni): Q06401
- Mycobacterium tuberculosis (strain ATCC 25618 / H37Rv): kstD (P71864)
- Mycobacterium tuberculosis (strain CDC 1551 / Oshkosh): kstD (Q7D5C1)
- Mycolicibacterium smegmatis (strain ATCC 700084 / mc(2)155) (Mycobacterium smegmatis): ksdD (A0R4S9)
- Rhodococcus opacus (Nocardia opaca): Q04616
